DISC1 (Homo sapiens): relations recorded in PhosphoSitePlus

DISC1 has its phosphorylation controlled by CDK1 [PMID 21471969, 23911959]; PRKACA [PMID 21471969, 23587879, 23911959].